# ART1
Organism: Homo sapiens
Protein name: GPI-linked NAD(P)(+)--arginine ADP-ribosyltransferase 1

Ligands in cell-cell communication lists:
- PDGFB (Platelet-derived growth factor subunit B): listed by Baccin 2019 (via LIANA), CellTalkDB, Cellinker (via LIANA), EMBRACE (via LIANA), LIANA consensus, LRdb, OmniPath ligrecextra, Ramilowski 2015, connectomeDB2020, iTALK; secreted ligand; literature supported; growth factor; PMID 11498506
- SI (Sucrase-isomaltase, intestinal): listed by Baccin 2019 (via LIANA), EMBRACE (via LIANA)